A compound

Properties:
- Formula: C18H26O6
- Exact mass: 338.1729
- Mol weight: 338.39

Name of this compound: Trimethylolpropane trimethacrylate
KEGG compound C14538
Also called: 2-Ethyl-2(hydroxymethyl)-1,3-propanediol trimethacrylate; TMPT

Cross-references:
- CAS: 3290-92-4
- PubChem: 17395538
- ChEBI: 35029
- J-GLOBAL: J64.284C
